Organism: Escherichia coli str. K-12 substr. MG1655
Source: Abasy Atlas

Repressed targets (2):
- yefM (b2017), YefM antitoxin of the YoeB-YefM toxin-antitoxin pair and DNA binding transcriptional repressor: strong evidence
- yoeB (b4539), toxin of the YoeB-YefM toxin-antitoxin pair: strong evidence

Regulon: YefM-YoeB regulon
